Possible Homo sapiens genes, matched automatically to the figure's text: OASL, SENP2, TTLL4, TRIM56, TRIM14, TRIM38, CGAS, TTLL6, SENP7, G3BP1, RNF185, TRIM41, ZCCHC3, HDAC3, IRF3, IRF7

Caption: Schematic presentation of positive and negative regulators of cGAS through PTMs or non-PTMs and immune invasion viral proteins interacting with cGAS. cGAS induces signaling through the adapter protein STING, resulting in dimerization of STING and activation of the transcription factors NF-κB and IRF3/IRF7 via cytosolic kinases IKK and TBK1, respectively. Activated transcription factors NF-κB, IRF7, and IRF3 translocate to the nucleus and induce transcription of type I IFN and pro-inflammatory genes
Paper: Intracellular sensing of viral genomes and viral evasion. Hyun-Cheol Lee, et al. Exp Mol Med. 2019 Dec;51(12):153. PMC6906418, F2
Pathway figure: Intracellular sensing of viral genomes and viral evasion
